MNXR101173: Lysophospholipase L2 (acyltransferase, 2-acyl-glycerophosphoethanolamine, n-C16:1)

Reaction: glycerophosphatidylethanolamine (MNXM1364224) + Acyl phosphatidylglycerol (n-C16:1) (MNXM7021) = 2-Acyl-sn-glycero-3-phosphoethanolamine (n-C16:1) (MNXM3448) + Phosphatidylglycerol (dihexadec-9-enoyl, n-C16:1) (MNXM739991)
Not balanced or not checked.
Compounds:
- glycerophosphatidylethanolamine (MNXM1364224; chebi:52330), C5H14NO6P, charge 0, SMILES NCCOP(=O)(O)OCC(O)CO
- Acyl phosphatidylglycerol (n-C16:1) (MNXM7021; biggM:apg161), C54H98O11P, charge -1, SMILES CCCCCCC=CCCCCCCCC(=O)OCC(O)COP(=O)([O-])OCC(COC(=O)CCCCCCCC=CCCCCCC)OC(=O)CCCCCCCC=CCCCCCC
- 2-Acyl-sn-glycero-3-phosphoethanolamine (n-C16:1) (MNXM3448; biggM:2agpe161)
- Phosphatidylglycerol (dihexadec-9-enoyl, n-C16:1) (MNXM739991; biggM:pg161), C38H70O10P, charge -1, SMILES CCCCCCC=CCCCCCCCC(=O)OCC(COP(=O)([O-])OCC(O)CO)OC(=O)CCCCCCCC=CCCCCCC

The same reaction in each source database:
- BiGG LPLIPAL2ATE161 (Lysophospholipase L2 (acyltransferase, 2-acyl-glycerophosphoethanolamine, n-C16:1)): Acyl phosphatidylglycerol (n-C16:1) + Sn-Glycero-3-phosphoethanolamine = 2-Acyl-sn-glycero-3-phosphoethanolamine (n-C16:1) + Phosphatidylglycerol (dihexadec-9-enoyl, n-C16:1)
